POLYPEPTIDE (cpd27803) in ModelSEED biochemistry

MetaCyc POLYPEPTIDE

Formed in:
- (nothing) <=> POLYPEPTIDE (rxn18033, EC 3.4.11.-, 3.4.11.2)
- POLYPEPTIDE [inside] <=> POLYPEPTIDE [outside] (rxn29109)
Consumed in:
- UDP-N-acetyl-D-galactosamine + POLYPEPTIDE <=> UDP + N-ACETYL-D-GALACTOSAMINYL-POLYPEPTIDE (rxn17596, EC 2.4.1.41)
- H2O + POLYPEPTIDE <=> Peptides + TRIPEPTIDES (rxn18051, EC 3.4.14.10)
- H2O + POLYPEPTIDE <=> DIPEPTIDES + Peptides (rxn18055, EC 3.4.14.5)
- POLYPEPTIDE <=> Peptides (rxn18149, EC 3.4.24.56)
- Indoleacetate + POLYPEPTIDE <=> INDOLE-3-ACETYL-POLYPEPTIDE (rxn23819)